GHR: innate immunity interactions
Curated in InnateDB. Organism: Homo sapiens.

GH1 (hGH) physically associates with GHR (physical association). x-ray crystallography, PMID 21889455
GHR and JAK2 physically associate with IGF1R (physical association). anti bait coimmunoprecipitation, epithelial cell, prostate cancer cell line, PMID 25211187
GHR physically associates with IGF1R (physical association). anti bait coimmunoprecipitation, epithelial cell, prostate cancer cell line, PMID 25211187